Organism: Homo sapiens
Source: CollecTRI
Content: signed transcription factor to target gene interactions collected from curated and text-mined resources

Activated targets (4):
- AR (androgen receptor): ExTRI, TRRUST; PMID 20181722
- CCNA2 (cyclin A2): ExTRI, GEREDB, NTNU curated; PMID 10086334, 11287574, 17166848, 22711989, 9334328, 9388200
- CCND1 (cyclin D1): ExTRI, GEREDB, NTNU curated; PMID 10086334, 12569092, 15870300, 15893730, 22711989
- MYB (MYB proto-oncogene, transcription factor): ExTRI, NTNU curated; PMID 12771944

Repressed targets (4):
- BAX (BCL2 associated X, apoptosis regulator): GOA; PMID 17237821
- DRD2 (dopamine receptor D2): GEREDB; PMID 17273961
- LGALS7B (galectin 7B): GOA; PMID 24289924
- TP53 (tumor protein p53): GOA; PMID 24289924

Targets with no sign in the literature, counted as activated by default (34):
- HAT1 (histone acetyltransferase 1): ExTRI; PMID 16537921
- SLC2A1 (solute carrier family 2 member 1): ExTRI, NTNU curated; PMID 15808844
- HMOX1 (heme oxygenase 1): ExTRI; PMID 21840992
- ELP3 (elongator acetyltransferase complex subunit 3): ExTRI; PMID 16537921
- TAF2 (TATA-box binding protein associated factor 2): ExTRI; PMID 8389001
- GTF2A1 (general transcription factor IIA subunit 1): ExTRI; PMID 9603936
- CDKN1A (cyclin dependent kinase inhibitor 1A): ExTRI, GOA, TRRUST; PMID 14993269, 17996705, 24289924
- ETS2 (ETS proto-oncogene 2, transcription factor): ExTRI; PMID 20045441
- HLA-A (major histocompatibility complex, class I, A): GEREDB; PMID 10744699
- LRIG2 (leucine rich repeats and immunoglobulin like domains 2): TRRUST; PMID 22721266
- IGFBP1 (insulin like growth factor binding protein 1): ExTRI; PMID 9178756
- KAT2A (lysine acetyltransferase 2A): ExTRI; PMID 16537921
- NDN (necdin, MAGE family member): ExTRI; PMID 15470499
- EGFR (epidermal growth factor receptor): ExTRI, GEREDB; PMID 9699517
- TBP (TATA-box binding protein): ExTRI, TRRUST; PMID 11316804, 15808844, 16858867, 9699517
- DNM1L (dynamin 1L): ExTRI; PMID 9388200
- RARB (retinoic acid receptor beta): ExTRI; PMID 8389001
- RB1 (RB transcriptional corepressor 1): ExTRI; PMID 7724524, 9242374
- PAX3 (paired box 3): ExTRI; PMID 21145483
- SRC (SRC proto-oncogene, non-receptor tyrosine kinase): TRRUST; PMID 14993269
- MDM2 (MDM2 proto-oncogene): ExTRI, GEREDB, GOA; PMID 10891494, 17237821, 9388200
- POLI (DNA polymerase iota): ExTRI; PMID 12498690
- KAT2B (lysine acetyltransferase 2B): ExTRI; PMID 17085686, 9285713
- TAF7 (TATA-box binding protein associated factor 7): ExTRI; PMID 16407123, 22711989
- UBE2B (ubiquitin conjugating enzyme E2 B): ExTRI; PMID 18580066
- TAT (tyrosine aminotransferase): ExTRI; PMID 9751712
- POLR2F (RNA polymerase II, I and III subunit F): ExTRI; PMID 11316804
- CIITA (class II major histocompatibility complex transactivator): ExTRI; PMID 24391648
- HSPA5 (heat shock protein family A (Hsp70) member 5): ExTRI; PMID 21221131
- IGFBP7 (insulin like growth factor binding protein 7): ExTRI; PMID 10896937, 16407318
- FLOT2 (flotillin 2): ExTRI; PMID 16537921
- CDKN1B (cyclin dependent kinase inhibitor 1B): GEREDB; PMID 18684994
- FOS (Fos proto-oncogene, AP-1 transcription factor subunit): ExTRI; PMID 15870300
- HPSE2 (heparanase 2 (inactive)): ExTRI; PMID 16537921

Transcription factor: TAF1 (TATA-box binding protein associated factor 1)
